Automatic matches of the figure's words to Homo sapiens gene names (unchecked): DLD, TXN2, EHHADH, HADH, FURIN, SDHD, SOD2, AFM, CYCS, ACSL1, GPX4, NCSTN, ACO1, ACO2, PFKL, ALDOC, TPI1, GAPDH, PKLR, ACHE, ENO1, GPI, KYNU, PKM, ACAT2
Automatic matches of the figure's words to Mus musculus gene names (unchecked): Ie, Dld, Txn2, Ehhadh, Hadh, Furin, Sdhd, Sod2, Afm, Cycs, Acsl1, Gpx4, Ncstn, Aco1, Aco2, Mdac, Pfkl, Aldoc, nd, Tpi1, Gapdh, Pklr, Ache, Eno1, Kynu, Pkm, Acat2

Caption: Protein–protein interaction networks of energy metabolism canonical pathways affected by AgNPs/CDDP exposure in HepG2 and THLE2 cells. We built functional interaction networks of deregulated proteins of each pathway with the STRING algorithm. Lines represent interactions and only interactions with medium confidence (score ≥ 0.4) are shown. Upregulated proteins in HepG2 cells are light red, whereas downregulated proteins are light blue. For THLE2 cells, a dark red halo around a protein indicates that the protein is upregulated, whereas a dark blue halo indicates that the protein is downregulated
Paper: Elucidating the cellular response of silver nanoparticles as a potential combinatorial agent for cisplatin chemotherapy. Renata Rank Miranda, et al. J Nanobiotechnology. 2020;18:164. PMC7654574, F8
Pathway figure: Protein–protein interaction networks of energy metabolism canonical pathways affected by AgNPs/CDDP exposure in HepG2 and THLE2 cells
